Reaction: ATP + 1-Phosphatidyl-D-myo-inositol <-> ADP + 1-Phosphatidyl-1D-myo-inositol 3-phosphate (SABIO-RK)
Pathways: Inositol phosphate metabolism; Metabolic pathways; Phosphatidylinositol signaling system
KEGG Reaction: R03362
MetaNetX Reaction: MNXR173037

Bos taurus: phosphatidylinositol 3-kinase (EC 2.7.1.137), PIK3CA (P32871). Source: Cloning of a human phosphoinositide 3-kinase with a C2 domain that displays reduced sensitivity to the inhibitor wortmannin (PMID 9337861).
  1-Phosphatidyl-D-myo-inositol + ATP => 1-Phosphatidyl-1D-myo-inositol 3-phosphate + ADP; inhibited by Wortmannin; concentration(ATP) 4e-05 M, IC50(Wortmannin) 5e-09 M, concentration(1-Phosphatidyl-D-myo-inositol) 0.0002 M, concentration(Wortmannin) 0 to 0.0001 M
  ATP + 1-Phosphatidyl-D-myo-inositol => ADP + 1-Phosphatidyl-1D-myo-inositol 3-phosphate; inhibited by LY294002; concentration(1-Phosphatidyl-D-myo-inositol) 0.0002 M, concentration(ATP) 4e-05 M, IC50(LY294002) 8e-07 M, concentration(LY294002) 0 to 0.01 M
Homo sapiens: phosphatidylinositol 3-kinase (EC 2.7.1.137), PIK3C2A (O00443). Source: Cloning of a human phosphoinositide 3-kinase with a C2 domain that displays reduced sensitivity to the inhibitor wortmannin (PMID 9337861).
  ATP + 1-Phosphatidyl-D-myo-inositol => 1-Phosphatidyl-1D-myo-inositol 3-phosphate + ADP; tissue U937 cell; cofactor Mg2+; recombinant; pH 7.5, 30 °C; concentration(ATP) 4e-05 M, Km(1-Phosphatidyl-D-myo-inositol) 0.000122 M, Vmax 1.65e-08 mol s^-1 g^-1, concentration(1-Phosphatidyl-D-myo-inositol) 0 to 0.0002 M, concentration(Mg2+) 0.004 M
  1-Phosphatidyl-D-myo-inositol + ATP => ADP + 1-Phosphatidyl-1D-myo-inositol 3-phosphate; tissue U937 cell; cofactor Mg2+; recombinant; pH 7.5, 30 °C; concentration(1-Phosphatidyl-D-myo-inositol) 0 to 0.0002 M, Km(1-Phosphatidyl-D-myo-inositol) 6.4e-05 M, concentration(Phosphatidylserine) 2 mg/ml, concentration(ATP) 4e-05 M, concentration(Mg2+) 0.004 M, Vmax 3.333e-09 mol s^-1 g^-1
  1-Phosphatidyl-D-myo-inositol + ATP => ADP + 1-Phosphatidyl-1D-myo-inositol 3-phosphate; tissue U937 cell; cofactor Mg2+; recombinant; pH 7.5, 30 °C; concentration(1-Phosphatidyl-D-myo-inositol) 0.0002 M, concentration(ATP) 0 to 4e-05 M, Vmax 1.133e-07 mol s^-1 g^-1, Km(ATP) 1.5e-05 M
  ATP + 1-Phosphatidyl-D-myo-inositol => 1-Phosphatidyl-1D-myo-inositol 3-phosphate + ADP; tissue U937 cell; cofactor Mg2+; recombinant; pH 7.5, 30 °C; Km(ATP) 3.2e-05 M, concentration(Phosphatidylserine) 2 mg/ml, concentration(1-Phosphatidyl-D-myo-inositol) 0.0002 M, concentration(ATP) 0 to 4e-05 M, Vmax 1.342e-08 mol s^-1 g^-1
  ATP + 1-Phosphatidyl-D-myo-inositol => ADP + 1-Phosphatidyl-1D-myo-inositol 3-phosphate; tissue U937 cell; inhibited by Wortmannin; cofactor Mg2+
  ATP + 1-Phosphatidyl-D-myo-inositol => ADP + 1-Phosphatidyl-1D-myo-inositol 3-phosphate; tissue U937 cell; inhibited by LY294002; cofactor Mg2+